A glycan

[Properties]
* Mass: 748.7
* Composition: (Gal)2 (GalNAc)1 (GlcNAc)1

The glycan described above: (Gal)2 (GalNAc)1 (GlcNAc)1
KEGG glycan G07968

[Cross-references]
* CCSD
* GlyTouCan: G14014EQ
* JCGGDB: JCGG-STR013614
